Type: synthetic organic, approved drug

Targets:
- NTS2 receptor [NTSR2] (agonist, full agonist, selective; pKi 6.8; human; PMID 11723247, 8795617)
- NTS2 receptor [Ntsr2] (agonist, full agonist; pIC50 8.4-8.7; mouse; PMID 9480852)
- NTS2 receptor [Ntsr2] (agonist, partial agonist; pIC50 8.0; rat; PMID 8647296)

Ligand: levocabastine